Lysine
Daphnia magna, Comparative Toxicogenomics Database, MeSH D008239

Effects on cell and tissue processes:
- [ammonium 2,3,3,3-tetrafluoro-2-(heptafluoropropoxy)-propanoate results in decreased lysine biosynthetic process] which results in decreased abundance of Lysine, in Embryo, Nonmammalian (PMID 35661729)
